Curated chemical-gene interactions, Comparative Toxicogenomics Database
Organism: Mus musculus

Interactions in context:
- the compound inhibits the reaction [Cadmium Chloride results in increased cleavage of CASP1 protein] (PMID 39587603)
- the compound inhibits the reaction [Cadmium Chloride results in increased expression of and results in increased cleavage of CASP1 protein] (PMID 39587603)
- the compound inhibits the reaction [Cadmium Chloride results in increased expression of CASP1 mRNA] (PMID 39587603)
- the compound inhibits the reaction [Zinc Oxide analog results in increased expression of CCL2 mRNA] (PMID 36368621)
- the compound inhibits the reaction [Cadmium Chloride results in increased expression of CGAS protein] (PMID 39587603)
- the compound inhibits the reaction [Zinc Oxide analog results in increased expression of CGAS protein] (PMID 36368621)
- the compound inhibits the reaction [Zinc Oxide analog results in increased expression of GCLM protein] (PMID 36368621)
- the compound inhibits the reaction [Cadmium Chloride results in increased cleavage of GSDMD protein] (PMID 39587603)
- the compound inhibits the reaction [Cadmium Chloride results in increased expression of GSDMD mRNA] (PMID 39587603)
- the compound inhibits the reaction [Zinc Oxide analog results in increased expression of HMOX1 protein] (PMID 36368621)
- the compound inhibits the reaction [Cadmium Chloride results in increased expression of and results in increased cleavage of IL1B protein] (PMID 39587603)
- the compound inhibits the reaction [Cadmium Chloride results in increased expression of IL1B mRNA] (PMID 39587603)
- the compound inhibits the reaction [Zinc Oxide analog results in increased expression of IL1B mRNA] (PMID 36368621)
- the compound inhibits the reaction [Cadmium Chloride results in increased expression of NLRP3 mRNA] (PMID 39587603)
- the compound inhibits the reaction [Cadmium Chloride results in increased expression of NLRP3 protein] (PMID 39587603)
- the compound inhibits the reaction [Cadmium Chloride results in increased phosphorylation of RELA protein] (PMID 39587603)
- the compound inhibits the reaction [Cadmium Chloride results in increased expression of STING1 mRNA] (PMID 39587603)
- the compound inhibits the reaction [Cadmium Chloride results in increased expression of STING1 protein] (PMID 39587603)
- the compound inhibits the reaction [Zinc Oxide analog results in increased expression of STING1 protein] (PMID 36368621)
- the compound inhibits the reaction [Cadmium Chloride results in increased expression of TBK1 mRNA] (PMID 39587603)
- the compound inhibits the reaction [Cadmium Chloride results in increased phosphorylation of TBK1 protein] (PMID 39587603)
- the compound inhibits the reaction [Zinc Oxide analog results in increased expression of TNF mRNA] (PMID 36368621)

Effects on cell and tissue processes:
- the compound inhibits the reaction [Cadmium Chloride results in increased leukocyte migration involved in inflammatory response], in Lung (PMID 39587603)
- the compound inhibits the reaction [Zinc Oxide analog results in increased negative regulation of ATP biosynthetic process], in Lung (PMID 36368621)

Compound: RU.521 (MeSH C000626046)
